The Notch Signaling Pathway in Recovery of Cardiac Function after Myocardial Infarction
The Role of the Notch Signaling Pathway in Recovery of Cardiac Function after Myocardial Infarction. Olga Kachanova, et al. Int J Mol Sci. 2022 Oct;23(20):12509. PMC9604421, F4

The significance of the Notch signaling pathway in preventing CMC apoptosis. Through the transmission of the Notch signal, a decrease in the expression of pro-apoptotic Bax and an increase in the expression of anti-apoptotic Bcl-2 is achieved. Additionally, the prevention of apoptosis can be achieved by increasing the expression of genes associated with autophagy. Inhibition of the pro-apoptotic tumor necrosis factor-α also helps prevent apoptosis. “Created with BioRender.com”.

Possible Homo sapiens genes, matched automatically to the figure's text: NOTCH1, NOTCH2, NOTCH3, NOTCH4, BECN1, ABCA1, HEATR6, ABCA2, BAX, TNF
